Relations of Homo sapiens RNA5SP481 in Comparative Toxicogenomics Database, through Pathway Commons

RNA5SP481 is affected by DDT [PMID 25014179].